Relations of Homo sapiens DPH1 in Comparative Toxicogenomics Database, through Pathway Commons
Gene-to-gene relations here were derived automatically, often by joining two papers through a shared chemical. They need not mean that one gene acts on the other.

DPH1 has its state changed by OGA.
DPH1 is affected by N(alpha)-methyl-L-tryptophan [PMID 31054353]; acrylamide [PMID 32763439]; all-trans-retinoic acid [PMID 15498508]; aristolochic acid A [PMID 33212167]; benzo[a]pyrene [PMID 27901495]; doxorubicin [PMID 29803840]; enzyme inhibitor [PMID 23301498]; menadione [PMID 20044591]; sunitinib [PMID 31533062]; tamibarotene [PMID 15498508]; valproic acid [PMID 29154799].